Regulator: THR
Type: protein family
Organism: Homo sapiens
Identifier: SIGNOR-PF84
Members: THRA, THRB

Targets:
THR (protein family) up-regulates the activity of RARA by binding. PMID 15650024
THR (protein family) up-regulates RARA by binding. PMID 15650024
THR (protein family) up-regulates RARB by binding. PMID 15650024
THR (protein family) up-regulates the activity of RARB by binding. PMID 15650024
THR (protein family) up-regulates the activity of RARG by binding. PMID 15650024
THR (protein family) up-regulates RARG by binding. PMID 15650024
THR (protein family) down-regulates the activity of GATA2 by binding. PMID 29407449